# ndoAI to ndoA operon

Organism: Bacillus subtilis 168
Source: SubtiWiki

Genes in order:
1. ndoAI (BSU_04650): antitoxin
2. ndoA (BSU_04660): mRNA interferase
